Organism: Brucella ovis (strain ATCC 25840 / 63/290 / NCTC 10512)

Sub-pathway: biotin from 7,8-diaminononanoate
Step 1 of 2: ATP-dependent dethiobiotin synthetase BioD, gene bioD (BOV_A0428), UniProt A5VUF9, EC 6.3.3.3
  (7R,8S)-7,8-diammoniononanoate + CO2 + ATP = (4R,5S)-dethiobiotin + ADP + phosphate + 3 H(+) [RHEA:15805]
  Cofactors: Mg(2+)
  Location: Cytoplasm
  Evidence for the pathway: by sequence model
Step 2 of 2: Biotin synthase, gene bioB (BOV_A0430), UniProt A5VUG1, EC 2.8.1.6
  (4R,5S)-dethiobiotin + (sulfur carrier)-SH + 2 reduced [2Fe-2S]-[ferredoxin] + 2 S-adenosyl-L-methionine = (sulfur carrier)-H + biotin + 2 5'-deoxyadenosine + 2 L-methionine + 2 oxidized [2Fe-2S]-[ferredoxin] [RHEA:22060]
  Cofactors: [4Fe-4S] cluster, [2Fe-2S] cluster
  Function: Catalyzes the conversion of dethiobiotin (DTB) to biotin by the insertion of a sulfur atom into dethiobiotin via a radical-based mechanism.
  Evidence for the pathway: by sequence model

Pathway: biotin biosynthesis (cofactor biosynthesis) in Brucella ovis (strain ATCC 25840 / 63/290 / NCTC 10512).
